MNXR95830: AMP transport, mitochondria

Reaction: AMP (MNXM728294) [side 1] = AMP (MNXM728294) [side 2]
Mass and charge balanced. Transport between compartments.
Compounds:
- AMP (MNXM728294; chebi:456215), C10H12N5O7P, charge -2, SMILES NC1=NC=NC2=C1N=CN2[C@@H]1O[C@H](COP(=O)([O-])[O-])[C@@H](O)[C@H]1O

The same reaction in each source database:
- BiGG AMPt: AMP C10H12N5O7P [cytosol] = AMP C10H12N5O7P [extracellular]
- BiGG AMPt_m (AMP transport, mitochondria): AMP C10H12N5O7P [mitochondrion] = AMP C10H12N5O7P [cytosol]
- BiGG AMPtex (AMP transport via diffusion (extracellular to periplasm)): AMP C10H12N5O7P [periplasm] = AMP C10H12N5O7P [extracellular]
- BiGG AMPth (AMP transport, chloroplast): AMP C10H12N5O7P [chloroplast] = AMP C10H12N5O7P [cytosol]
- BiGG AMPtn (AMP transport via diffusion cytosol to nucleus): AMP C10H12N5O7P [cytosol] = AMP C10H12N5O7P [nucleus]
- BiGG AMPtp (AMP transporter, peroxisome): AMP C10H12N5O7P [peroxisome] = AMP C10H12N5O7P [cytosol]
- BiGG AMPtr (AMP transporter, endoplasmic reticulum): AMP C10H12N5O7P [endoplasmic reticulum] = AMP C10H12N5O7P [cytosol]
- BiGG EX_amp_e (AMP exchange): AMP C10H12N5O7P [model boundary] = AMP C10H12N5O7P [extracellular]
- BiGG HMR_7711 (HMR 7711): AMP C10H12N5O7P [lysosome] = AMP C10H12N5O7P [cytosol]
- BiGG HMR_9665 (HMR 9665): AMP C10H12N5O7P [cytosol] = AMP C10H12N5O7P [Golgi]
- ModelSEED rxn08134 (AMP transport via diffusion (extracellular to periplasm); AMP transport via diffusion; AMPtex; R_TCP31): AMP [inside] = AMP [outside]
- ModelSEED rxn13227 (AMP transport via diffusion (cytosol to nucleus); AMP transport via diffusion; AMPtn; R_TCP31): AMP [outside] = AMP [inside]
- ModelSEED rxn29321 (TRANS-RXNAVI-26378.ce.brachyexp.AMP_AMP; AMP transport via diffusion; R_TCP31): AMP [outside] = AMP [inside]
- ModelSEED rxn31160 (R_TCM13; AMP transport via diffusion; R_TCP31): AMP [inside] = AMP [outside]
- ModelSEED rxn31194 (R_TCX9; AMP transport via diffusion; R_TCP31): AMP [inside] = AMP [outside]
- ModelSEED rxn31358 (R_TCP31; AMP transport via diffusion): AMP [inside] = AMP [outside]
- VMH AMPtex: AMP [extracellular] => AMP [periplasm]
- VMH AMPtp: AMP [cytosol] => AMP [peroxisome]
- VMH AMPtr: AMP [cytosol] => AMP [endoplasmic reticulum]
- VMH HMR_7711: AMP [cytosol] => AMP [lysosome]
- VMH HMR_7712: AMP [cytosol] => AMP [nucleus]
- VMH HMR_9665: AMP [Golgi] => AMP [cytosol]
